Gene cluster studied by experiment.
Organism: Acinetobacter baumannii
Genome: KF130871, 1-39884
Loci: wzc-wzb-wza-gna-psaA-psaB-psaC-psaD-psaE-psaF-wzx-gtr16-wzy-gtr17-gtr5-itrA2-galU-ugd-gpi-gne1-pgm
Evidence: sugar utilization assay, NMR, sequence homology analysis
PMID: 30664967

Genes in order:

mviN, 1-1542 (+): transporter, TC 2.A.66.4.5
fklB, 1588-2283 (-)
fkpA, 2334-3068 (-)
wzc, 3248-5431 (-): transporter, TC 8.A.3.3.2
wzb, 5450-5878 (-)
wza, 5883-7001 (-): transporter, TC 1.B.18.3.1
gna, 7339-8613 (+)
psaA, 8639-9658 (+): transporter, TC 9.B.18.2.1
psaB, 9651-10820 (+): signal transduction protein, Aminotran_1_2
psaC, 10817-11515 (+)
psaD, 11519-12616 (+)
psaE, 12610-13125 (+)
psaF, 13118-14176 (+)
wzx, 14177-15379 (+)
gtr16, 15339-16310 (+): CAZyme, GT52
wzy, 16307-17614 (+)
gtr17, 17611-18423 (+): CAZyme, GT0 + GT14
gtr5, 18427-19263 (+): CAZyme, GT2 + GT2_Glycos_transf_2
itrA2, 19264-19896 (+): transporter, TC 9.B.18.1.2
galU, 19897-20796 (+)
ugd, 20894-22174 (+)
gpi, 22168-23841 (+)
gne1, 23834-24850 (+)
pgm, 24895-26268 (-)
lldP, 26526-28301 (+): transporter, TC 2.A.14.1.1
aspS, 28402-30180 (+)
gtrOC7, 30233-31324 (-)
gtrOC6, 31720-32691 (-)
gtrOC5, 32679-33443 (-): CAZyme, GT25
ghy, 33503-34393 (+)
gtrOC4, 34390-35439 (-): CAZyme, GT4
gtrOC3, 35436-36200 (-): transporter, TC 4.D.1.3.2
pda1, 36197-36952 (-): CAZyme, CE4
gtrOC2, 36949-37977 (-)
gtrOC1, 38000-38890 (-)
ilvE, 38958-39884 (-)

The entry described above is capsule polysaccharide biosynthesis locus of Acinetobacter baumannii (PUL0070).